# T Cell Receptor Signaling Pathway (SMP0066977, PW067987)

Organism: Homo sapiens
Category: Protein Pathway / Immunological; Gene Regulatory; Cytokine Signaling; Cellular Response

## Summary
The T-cell receptor signalling pathway is an intracellular pathway that depicts how T-cells are activated as part of the cell-mediated immune response. T-cells are a type of lymphocyte produced by the thymus gland (T stands for thymus) that have a unique protein on their surface called the T-cell receptor. The T-cell receptor (TCR) is responsible for recognizing fragments of antigen as peptides bound to major histocompatibility complex (MHC) molecules (PMID: 6336315). T-cells are activated when they encounter another immune cell such as a dendritic cell or a B-cell that has digested a protein antigen and displayed the resulting peptide antigen fragments on their surface MHC molecules. These antigen-bound dendritic or B-cells are called antigen-presenting cells or APCs. The MHC-antigen complex from these APCs binds to the TCR of a given T-cell and then, through a series of signalling events (depicted in this pathway), the T-cell begins to secrete cytokines (PMID: 19132916). Some cytokines help the T-cell mature while other cytokines spur the growth of even more T-cells. The MHC-antigen-TCR binding event activates several signalling pathways such as the PI3K pathway that generates inositol triphosphate (IP3) at the plasma membrane. This leads to the recruitment of signalling molecules like PDK1 (pyruvate dehydrogenase kinase 1), PLC-gamma-1 (phospholipase C-gamma), diacylglycerol (DAG) and others that are essential for the activation of PKC-theta (protein kinase C-theta), and eventually the production of interleukin-2 (IL-2) as well as other cytokines (PMID: 19132916). As shown in this pathway the antigen is first presented to the T-cell receptor (consisting of an alpha and beta subunit) and the CD3 glycoprotein complex (PMID: 19132916). An early event in TCR activation is the phosphorylation of certain tyrosine containing motifs on the cytosolic side of the TCR/CD3 complex by a protein known as lymphocyte protein tyrosine kinase or Lck. After this phosphorylation event, a protein called the zeta-chain associated protein kinase (Zap-70) is recruited to the phosphorylated TCR/CD3 complex where it becomes activated (PMID: 7539035). This promotes the recruitment and phosphorylation of other proteins. For instance, the phosphorylation of SLP-76 by Zap-70 promotes the recruitment of a protein known as Vav (a guanine nucleotide exchange factor), as well as the adaptor proteins NCK and GADS, and an inducible T cell kinase known as Itk. Phosphorylation of PLC-gamma-1 by Itk results in the hydrolysis of phosphatidylinositol 4,5-bisphosphate (PIP2) to produce the secondary messengers known as diacylglycerol (DAG) and inositol trisphosphate (IP3). DAG activates PKC-theta and the MAPK/Erk pathways, both promoting transcription factor NF-kappa-B activation. IP3 triggers the release of calcium from the endoplasmic reticulum, which promotes entry of extracellular Ca2+ into the T-cells where it is bound by calmodulin. Calcium-bound calmodulin (Ca2+/CaM) activates the phosphatase known as calcineurin (PMID: 22100452), which promotes IL-2 gene transcription through the transcription factor NFAT (Nuclear factor of activated T-cells) (PMID: 3260404).

## Reactions
1. NFKB1,NFKBIA,RELA,Ub Complex with Phosphate (UBC, NFKB1, NFKBIA, RELA) => NFKB1,RELA complex (NFKB1, RELA) + NF-kappa-B inhibitor alpha (NFKBIA); in Cytoplasm
2. Nuclear factor of activated T-cells (Homo sapiens)_Phosphate (NFATC4, NFATC1, NFATC3, NFATC2) => Nuclear factor of activated T-cells (NFATC4, NFATC1, NFATC3, NFATC2) + Phosphate; in Cytoplasm
3. Water + 1-phosphatidylinositol 4,5-bisphosphate phosphodiesterase gamma-1 (PLCG1) => Phosphatidylinositol 4,5-bisphosphate; in Cytoplasm
4. Phosphatidylinositol 4,5-bisphosphate => Inositol 1,4,5-trisphosphate; in Cytoplasm
5. Phosphatidylinositol 4,5-bisphosphate => Diacylglycerol; in Cytoplasm

## Regulation
Linker for activation of T-cells family member 1 (LAT) with Phosphate activates (+) Growth factor receptor-bound protein 2 (GRB2)
Linker for activation of T-cells family member 1 (LAT) with Phosphate activates (+) SHC-transforming protein 1 (SHC1)
Son of sevenless homolog 1 (SOS1) activates (+) RAS guanyl-releasing protein 1 (RASGRP1)
Linker for activation of T-cells family member 1 (LAT) with Phosphate activates (+) Son of sevenless homolog 1 (SOS1)
GTPase HRas (HRAS) activates (+) RAF proto-oncogene serine/threonine-protein kinase (RAF1) without zinc
RAS guanyl-releasing protein 1 (RASGRP1) activates (+) GTPase HRas (HRAS)
Active Dual specificity mitogen-activated protein kinase kinase 1 (MAP2K1) activates (+) Mitogen-activated protein kinase 3 (MAPK3) with Phosphate
RAF proto-oncogene serine/threonine-protein kinase (RAF1) without zinc activates (+) Active Dual specificity mitogen-activated protein kinase kinase 1 (MAP2K1)
GTPase HRas (HRAS) activates (+) phosphoinositide (PIK) Complex (PIK3CA, PIK3CG, PIK3R1)
Tyrosine-protein phosphatase non-receptor type 7 (PTPN7) inhibits (-) Mitogen-activated protein kinase 3 (MAPK3) with Phosphate
phosphoinositide (PIK) Complex (PIK3CA, PIK3CG, PIK3R1) activates (+) Proto-oncogene vav (VAV1)
Activated Ras-related C3 botulinum toxin substrate 1 (RAC1) activates (+) Mitogen-activated protein kinase kinase kinase 1 (MAP3K1) without Magnesium
Proto-oncogene vav (VAV1) activates (+) Activated Ras-related C3 botulinum toxin substrate 1 (RAC1)
Mitogen-activated protein kinase kinase kinase 1 (MAP3K1) without Magnesium activates (+) Dual specificity mitogen-activated protein kinase kinase 4 (MAP2K4) and Phosphate
Dual specificity mitogen-activated protein kinase kinase 4 (MAP2K4) and Phosphate activates (+) Mitogen-activated protein kinase 8 (MAPK8) with Phosphate
Mitogen-activated protein kinase 3 (MAPK3) with Phosphate activates (+) Proto-oncogene c-Fos (FOS)
Mitogen-activated protein kinase 8 (MAPK8) with Phosphate activates (+) Transcription factor AP-1 (JUN)
Mitogen-activated protein kinase 3 (MAPK3) with Phosphate activates (+) ETS domain-containing protein Elk-1 (ELK1)
Linker for activation of T-cells family member 1 (LAT) with Phosphate activates (+) 1-phosphatidylinositol 4,5-bisphosphate phosphodiesterase gamma-1 (PLCG1) without zinc
Diacylglycerol activates (+) [Protein kinase C complex:Calcium]
Calcium activates (+) Calmodulin(123) (CALM2, CALM1, CALM3)
[Protein kinase C complex:Calcium] activates (+) NFKB1,NFKBIA,RELA,Ub Complex with Phosphate (UBC, NFKB1, NFKBIA, RELA)
Tacrolimus inhibits (-) protein phosphatase 3 (PPP3CC, PPP3CB, PPP3CA)
Calmodulin(123) (CALM2, CALM1, CALM3) activates (+) protein phosphatase 3 (PPP3CC, PPP3CB, PPP3CA)
protein phosphatase 3 (PPP3CC, PPP3CB, PPP3CA) activates (+) [Nuclear factor of activated T-cells:Phosphate]
Cyclosporin A  inhibits (-) protein phosphatase 3 (PPP3CC, PPP3CB, PPP3CA)
Antigen activates (+) [T cell receptor:T-cell surface glycoprotein CD3]
[T cell receptor:T-cell surface glycoprotein CD3] activates (+) Tyrosine-protein kinase Lck (LCK)
[T cell receptor:T-cell surface glycoprotein CD3] activates (+) Tyrosine-protein kinase Fyn (FYN) without Mg
[T cell receptor:T-cell surface glycoprotein CD3] activates (+) Tyrosine-protein kinase ZAP-70 (ZAP70)
Tyrosine-protein kinase Fyn (FYN) without Mg activates (+) Proto-oncogene vav (VAV1)
Tyrosine-protein kinase ZAP-70 (ZAP70) activates (+) Proto-oncogene vav (VAV1)
Tyrosine-protein kinase ZAP-70 (ZAP70) activates (+) Linker for activation of T-cells family member 1 (LAT) with Phosphate

## Proteins
Nuclear factor of activated T-cells, cytoplasmic 4 (NFATC4, Q14934); Nuclear factor of activated T-cells, cytoplasmic 3 (NFATC3, Q12968); T cell receptor beta constant 1 (TRBC1, P01850); Protein kinase C alpha type (PRKCA, P17252); Serine/threonine-protein phosphatase 2B catalytic subunit alpha isoform (PPP3CA, Q08209); Calmodulin-1 (CALM1, P0DP23); Calmodulin-2 (CALM2, P0DP24); Calmodulin-3 (CALM3, P0DP25); T-cell surface glycoprotein CD3 epsilon chain (CD3E, P07766); T-cell surface glycoprotein CD3 delta chain (CD3D, P04234); T-cell surface glycoprotein CD3 gamma chain (CD3G, P09693); Proto-oncogene vav (VAV1, P15498); Ras-related C3 botulinum toxin substrate 1 (RAC1, P63000); Tyrosine-protein kinase Fyn (FYN, P06241); Growth factor receptor-bound protein 2 (GRB2, P62993); Proto-oncogene c-Fos (FOS, P01100); T cell receptor alpha constant (TRAC, P01848); Dual specificity mitogen-activated protein kinase kinase 4 (MAP2K4, P45985); Transcription factor p65 (RELA, Q04206); 1-phosphatidylinositol 4,5-bisphosphate phosphodiesterase gamma-1 (PLCG1, P19174); Nuclear factor NF-kappa-B p105 subunit (NFKB1, P19838); Son of sevenless homolog 1 (SOS1, Q07889); GTPase HRas (HRAS, P01112); Tyrosine-protein kinase Lck (LCK, P06239); Protein kinase C beta type (PRKCB, P05771); Phosphatidylinositol-4,5-bisphosphate 3-kinase catalytic subunit alpha isoform (PIK3CA, P42336); RAS guanyl-releasing protein 1 (RASGRP1, O95267); Phosphatidylinositol-4,5-bisphosphate 3-kinase catalytic subunit gamma isoform (PIK3CG, P48736); Phosphatidylinositol 3-kinase regulatory subunit alpha (PIK3R1, P27986); NF-kappa-B inhibitor alpha (NFKBIA, P25963); ETS domain-containing protein Elk-1 (ELK1, P19419); Dual specificity mitogen-activated protein kinase kinase 1 (MAP2K1, Q02750); Mitogen-activated protein kinase kinase kinase 1 (MAP3K1, Q13233); Mitogen-activated protein kinase 3 (MAPK3, P27361); SHC-transforming protein 1 (SHC1, P29353); Tyrosine-protein phosphatase non-receptor type 7 (PTPN7, P35236); Tyrosine-protein kinase ZAP-70 (ZAP70, P43403); RAF proto-oncogene serine/threonine-protein kinase (RAF1, P04049); Nuclear factor of activated T-cells, cytoplasmic 2 (NFATC2, Q13469); Nuclear factor of activated T-cells, cytoplasmic 1 (NFATC1, O95644); T-cell surface glycoprotein CD3 zeta chain (CD247, P20963); Polyubiquitin-C (UBC, P0CG48); Mitogen-activated protein kinase 8 (MAPK8, P45983); Linker for activation of T-cells family member 1 (LAT, O43561); Transcription factor AP-1 (JUN, P05412); Serine/threonine-protein phosphatase 2B catalytic subunit beta isoform (PPP3CB, P16298); Serine/threonine-protein phosphatase 2B catalytic subunit gamma isoform (PPP3CC, P48454)

## Metabolites
Antigen; Calcium; Cyclosporin A; Diacylglycerol; Inositol 1,4,5-trisphosphate; Phosphate; Phosphatidylinositol 4,5-bisphosphate; Tacrolimus; Water

## References
PMID 19386893, PMID 3260404, PMID 19132916, PMID 6336315, PMID 3493153, PMID 3265417, PMID 2558056, PMID 21206088, PMID 3875483, PMID 3873654, PMID 3860845, PMID 8650574